CMP-3-deoxy-D-manno-octulosonate biosynthesis in Flavobacterium psychrophilum (strain ATCC 49511 / DSM 21280 / CIP 103535 / JIP02/86)

Class: Nucleotide-sugar biosynthesis

Sub-pathway: CMP-3-deoxy-D-manno-octulosonate from 3-deoxy-D-manno-octulosonate and CTP
Step 1 of 1: 3-deoxy-manno-octulosonate cytidylyltransferase, gene kdsB (FP0981), UniProt A6GYA2, EC 2.7.7.38
  3-deoxy-alpha-D-manno-oct-2-ulosonate + CTP = CMP-3-deoxy-beta-D-manno-octulosonate + diphosphate [RHEA:23448]
  Location: Cytoplasm
  Function: Activates KDO (a required 8-carbon sugar) for incorporation into bacterial lipopolysaccharide in Gram-negative bacteria.
  Evidence for the pathway: by sequence model
